A compound

[Properties]
  Formula: C10H7NO4
  Exact mass: 205.0375
  Mol weight: 205.17

Name of this compound: 6-Hydroxykynurenic acid
KEGG compound C08480

[Comment]
  6-Hydroxykynurenic acid (tautomer)

[Cross-references]
  PubChem: 10673
  ChEBI: 2195
  KNApSAcK: C00001540
  NIKKAJI: J101.665B
